# FnrN regulon

Organism: Silicibacter pomeroyi DSS-3
Source: RegPrecise 3
Regulator type: Transcription factor
Regulation mode: activator (repressor)
Size: 19 genes in 10 operons
Method: comparative genomics reconstruction; positions are relative to the first gene's start codon

Regulated operons:
- fnrN. Site: ACCTTGACTCAGATCAAGTA at -32 (score 5.4). Genes: fnrN (SPO3531): Nitrogen fixation and oxygen response transcriptional regulator FnrN, Crp family.
- uspA. Site: GCTTTGATCTGCATCAAGAC at -98 (score 5.7). Genes: uspA (SPO3527): Predicted universal stress protein UspA.
- hemA. Site: TAATTGACCCAAGTCAAGGC at -146 (score 5.1). Genes: hemA (SPO2596): 5-aminolevulinate synthase (EC 2.3.1.37).
- ccoG-ccoH-ccoI-ccoS. Site: TTTTTGACCCATATCAAAGT at -80 (score 5.4). Genes: ccoG (SPO3522): Type cbb3 cytochrome oxidase biogenesis protein CcoG, involved in Cu oxidation; ccoH (SPO3521): Type cbb3 cytochrome oxidase biogenesis protein CcoH; ccoI (SPO3520): Type cbb3 cytochrome oxidase biogenesis protein CcoI; Copper-translocating P-type ATPase (EC 3.6.3.4); ccoS (SPO3519): Type cbb3 cytochrome oxidase biogenesis protein CcoS, involved in heme b insertion.
- ccoN-ccoO-ccoQ-ccoP. Site: GTCTTGATGCAGATCAAAGC at -110 (score 5.7). Genes: ccoN (SPO3526): Cytochrome c oxidase subunit CcoN (EC 1.9.3.1); ccoO (SPO3525): Cytochrome c oxidase subunit CcoO (EC 1.9.3.1); ccoQ (SPO3524): Cytochrome c oxidase subunit CcoQ (EC 1.9.3.1); ccoP (SPO3523): Cytochrome c oxidase subunit CcoP (EC 1.9.3.1).
- ctaC-ctaB-ctaG-ctaE. Site: TGTTTGATCCAGATCAAAAA at -162 (score 5.6). Genes: ctaC (SPO3076): Cytochrome c oxidase polypeptide II (EC 1.9.3.1); ctaB (SPO3075): Heme O synthase, protoheme IX farnesyltransferase (EC 2.5.1.-) COX10-CtaB; ctaG (SPO3074): Cytochrome oxidase biogenesis protein Cox11-CtaG, copper delivery to Cox1; ctaE (SPO3073): Cytochrome c oxidase polypeptide III (EC 1.9.3.1).
- ccpR. Site: CGCTTGATCCATATCAAAGT at -96 (score 5.5). Genes: ccpR (SPO0330): Cytochrome c551 peroxidase (EC 1.11.1.5).
- ompW. Site: ATCTTGATCCAGATCAGGGA at -75 (score 5.2). Genes: ompW (SPO2792): Outer membrane protein W precursor.
- hemN. Site: TACTTGATCTGAGTCAAGGT at -52 (score 5.4). Genes: hemN (SPO3532): Coproporphyrinogen III oxidase, oxygen-independent (EC 1.3.99.22).
- ctaD. Site: ATCTTGATCCAGATCAAACT at -120 (score 5.6). Genes: ctaD (SPO1383): Cytochrome c oxidase polypeptide I (EC 1.9.3.1).

Biological process: Oxidative stress response; Nitrogen fixation
Effector: Oxygen
Regulator family: CRP
Regulator locus tag: SPO3531
Regulog: FnrN - Rhodobacterales
